Relations of Homo sapiens PHB1 in Comparative Toxicogenomics Database, through Pathway Commons
This database curates links between chemicals and genes. Its gene-to-gene pairs are inferred by rule, often only because both genes are linked to the same chemical, so the cited papers may not show a direct effect.

PHB1 changes the state of KLK3 [PMID 18487222]; SMARCA4 [PMID 18487222].
PHB1 controls expression of KLK3 [PMID 18487222].
PHB1 has its state changed by ABCC1 [PMID 12018890, 23052202, 26598702]; AKR1C3 [PMID 18487222, 19010312]; AQP7 [PMID 11972053, 32406909]; AQP9 [PMID 11972053, 15336539, 16968895, 19100828, 19341753, 23563754 and 3 more]; AR [PMID 18487222]; AS3MT [PMID 28537708, 32406909]; CGB3 [PMID 8263139, 18487222]; CGB5 [PMID 8263139, 18487222]; CGB8 [PMID 8263139, 18487222]; CSF3 [PMID 22940758, 26598702]; CTSL [PMID 23968587, 32406909]; FSHB [PMID 8263139, 18487222]; GSTO1 [PMID 16930657, 32406909]; LHB [PMID 8263139, 18487222]; PNP [PMID 12928150, 19248796, 32406909]; PRL [PMID 2943108, 18487222]; SLC2A1 [PMID 17064664, 26598702]; SLCO1B1 [PMID 16479312, 32406909].
PHB1 is affected by (+)-catechin [PMID 24763279]; (Z)-3-butylidenephthalide [PMID 23770345]; 17beta-hydroxy-17-methylestra-4,9,11-trien-3-one [PMID 17152098]; 17beta-hydroxy-5alpha-androstan-3-one [PMID 18487222]; 2,3,7,8-tetrachlorodibenzodioxine [PMID 20702594, 22574217]; 4,4'-sulfonyldiphenol [PMID 34186270]; 4-hydroxynon-2-enal [PMID 12419474]; Arsenic Trioxide [PMID 26598702]; Bisphenol B [PMID 34186270]; Copper [PMID 20971185]; Cuprizon [PMID 34122009]; Delta(9)-tetrahydrocannabinol [PMID 18163980]; FR900359 [PMID 37730182]; LY294002 [PMID 23254195]; N-methyl-4-phenylpyridinium [PMID 24675778]; T-2 toxin [PMID 31863870]; Vitamin E [PMID 19244175]; acetylsalicylic acid [PMID 14976132]; all-trans-retinoic acid [PMID 12875902, 23724009, 33167477]; arsenite(3-) [PMID 32406909]; atrazine [PMID 22378314]; benzo[a]pyrene diol epoxide I [PMID 20416286]; bicalutamide [PMID 18487222]; bilirubin IXalpha [PMID 20196124]; bisphenol A [PMID 34186270, 37567409].
PHB1 is affected by bisphenol F [PMID 34186270]; caffeine [PMID 35688186]; calcitriol [PMID 12875902]; cannabidiol [PMID 34122009]; cobalt dichloride [PMID 19320972]; copper(II) sulfate [PMID 19549813]; curcumin [PMID 19137819]; cyclosporin A [PMID 20106945]; dopamine [PMID 24675778]; doxorubicin [PMID 29803840]; ethanol [PMID 20621659]; ethyl methanesulfonate [PMID 23649840]; eurycomanone [PMID 21903368]; flavone [PMID 14750173]; geraniol [PMID 27683099]; hydralazine [PMID 17183730]; hydrogen peroxide [PMID 12419474, 20044591]; ivermectin [PMID 32959892]; lead(0) [PMID 28903495]; malathion [PMID 32069766]; menadione [PMID 20044591]; methyl methanesulfonate [PMID 23649840]; paracetamol [PMID 25704631, 29067470]; paraoxon [PMID 20931991]; piroxicam [PMID 21858171].
PHB1 is affected by quinomethionate [PMID 15387888]; rotenone [PMID 21536665, 35544339]; sodium arsenite [PMID 28589171, 34032870]; thapsigargin [PMID 22378314]; tunicamycin [PMID 22378314]; valproic acid [PMID 17183730, 17292431, 23179753, 25979313, 29501571].
PHB1 is in a complex with AR; G3BP1; KLK3.